Organism: Mus musculus
Source: CORUM
Purification: cross-linking studies; coimmunoprecipitation
Reference: PMID 11583631

Subunits (2):
- Bcl2 (B cell leukemia/lymphoma 2): Apoptosis regulator Bcl-2
- Bid (BH3 interacting domain death agonist): BH3-interacting domain death agonist

Complex: tBID-BCL2 complex
Functions: regulation of programmed cell death; mitochondrial outer membrane
